CD14: pathway-derived functional interactions
Reactome functional interaction network. Organism: Homo sapiens.

CD14 acts on [activation, same complex, shared input] CHUK, IKBKB, IKBKG, LY96, TLR1, TLR2, TLR4, TLR6.
CD14 acts on [activation] BGN, HSPD1, SFTPA1, SNAP23, VCAN.
CD14 acts on and is acted on by [catalysis, shared input] RPS27A, UBA52, UBB, UBC.
CD14 inhibits (-) [inhibition, same complex, shared input] CASP8, FADD, RIPK1, TRAF3.
CD14 is acted on by [activation] PLCG2.
CD14 is acted on by [catalysis] BIRC2, BIRC3, UBE2D1, UBE2D2, UBE2D3.
CD14 is acted on by [expression control] CEBPA, CEBPB, SP1, SP2, SP3.
CD14 is functionally linked, without direction, to [activation, inhibition, same complex, shared input] TRAF6.
CD14 is functionally linked, without direction, to [same complex, same reaction, shared input] OPTN, RIPK3, SARM1.
CD14 is functionally linked, without direction, to [same complex, shared input] BTK, CD36, EIF2AK2, IKBKE, IRAK1, IRAK2, IRAK4, IRF3, IRF7, ITGA4, ITGAM, ITGB1, ITGB2, MAP3K7, MYD88, TAB1, TAB2, TAB3, TANK, TBK1, TICAM1, TICAM2, TIRAP, TOLLIP.
CD14 is functionally linked, without direction, to [same complex] EHHADH.
CD14 is functionally linked, without direction, to [shared input] LBP.
CD14 is inhibited by (-) [inhibition] CD180, IRAK3, LY86, PTPN11, SIGIRR, SOCS1.